Environmental Pollutants
Siganus sutor, Comparative Toxicogenomics Database, MeSH D004785

Environmental Pollutants results in increased activity of protein:
- ALAD (PMID 16879869)
